Troglitazone
Oryctolagus cuniculus, Comparative Toxicogenomics Database, MeSH D000077288

Interactions in context:
- ST1A8 protein results in increased sulfation of Troglitazone (PMID 11181495)
